Galantamine
Tetronarce californica, Comparative Toxicogenomics Database, MeSH D005702

Interactions in context:
- Galantamine binds to and results in decreased activity of ACHE protein (PMID 19596285)
